MNXR174818: ATP phosphohydrolase (disaccharide-importing)

Reaction: isomaltose (MNXM1107787) [side 1] + H(+) (MNXM1) [side 1] + ADP (MNXM40333) [side 1] + phosphate (MNXM9) [side 1] = isomaltose (MNXM1107787) [side 2] + ATP (MNXM3) [side 1] + H2O (WATER) [side 1]
Mass and charge balanced. Transport between compartments.
Compounds:
- isomaltose (MNXM1107787; chebi:28189), C12H22O11, charge 0, SMILES OC[C@H]1O[C@H](OC[C@H]2OC(O)[C@H](O)[C@@H](O)[C@@H]2O)[C@H](O)[C@@H](O)[C@@H]1O
- H(+) (MNXM1; mnx:PROTON), H, charge 1, SMILES [H+]
- ADP (MNXM40333; chebi:456216), C10H12N5O10P2, charge -3, SMILES NC1=NC=NC2=C1N=CN2[C@@H]1O[C@H](COP(=O)([O-])OP(=O)([O-])[O-])[C@@H](O)[C@H]1O
- phosphate (MNXM9; chebi:43474), HO4P, charge -2, SMILES [H]OP(=O)([O-])[O-]
- ATP (MNXM3; chebi:30616), C10H12N5O13P3, charge -4, SMILES NC1=NC=NC2=C1N=CN2[C@@H]1O[C@H](COP(=O)([O-])OP(=O)([O-])OP(=O)([O-])[O-])[C@@H](O)[C@H]1O
- H2O (WATER; mnx:WATER), H2O, charge 0, SMILES [H]O[H]
EC numbers: 3.6.3.18 (Transferred entry: 7.5.2.2)

The same reaction in each source database:
- ModelSEED rxn18498 (ATP phosphohydrolase (disaccharide-importing); 3.6.3.18-RXN.ce.metaexp.CPD-1243_CPD-1243; oligosaccharide-transporting ATPase): H2O [inside] + ATP [inside] + Brachiose [outside] = ADP [inside] + Phosphate [inside] + H+ [inside] + Brachiose [inside]
- VMH ISOMALabc: Water [cytosol] + ATP [cytosol] + Isomaltose,  Brachiose [extracellular] => h [cytosol] + ADP [cytosol] + hydrogenphosphate [cytosol] + Isomaltose,  Brachiose [cytosol]
